Organism: Rattus norvegicus
Source: CORUM
Cell line: rat brain
Purification: coimmunoprecipitation; blue native page
Reference: PMID 22632720

Subunits (18):
- Cacng2 (calcium voltage-gated channel auxiliary subunit gamma 2): Voltage-dependent calcium channel gamma-2 subunit
- Cacng3 (calcium voltage-gated channel auxiliary subunit gamma 3): Voltage-dependent calcium channel gamma-3 subunit
- Cacng7 (calcium voltage-gated channel auxiliary subunit gamma 7): Voltage-dependent calcium channel gamma-7 subunit
- Cnih2 (cornichon family AMPA receptor auxiliary protein 2): Protein cornichon homolog 2
- Cnih3 (cornichon family AMPA receptor auxiliary protein 3): Protein cornichon homolog 3
- Frrs1l (ferric-chelate reductase 1-like): DOMON domain-containing protein FRRS1L
- Gria1 (glutamate ionotropic receptor AMPA type subunit 1): Glutamate receptor 1
- Gria2 (glutamate ionotropic receptor AMPA type subunit 2): Glutamate receptor 2
- Gria3 (glutamate ionotropic receptor AMPA type subunit 3): Glutamate receptor 3
- Gria4 (glutamate ionotropic receptor AMPA type subunit 4): Glutamate receptor 4
- Gsg1l (GSG1-like): Germ cell-specific gene 1-like protein
- Nrn1 (neuritin 1): Neuritin
- Olfm1 (olfactomedin 1): Noelin
- Olfm2 (olfactomedin 2): Noelin-2
- Olfm3 (olfactomedin 3): Noelin-3
- Prrt1 (proline-rich transmembrane protein 1): Proline-rich transmembrane protein 1
- Prrt2 (proline-rich transmembrane protein 2): Proline-rich transmembrane protein 2
- Shisa9 (shisa family member 9): Protein shisa-9

Complex: AMPA receptor complex (anti-GluA1-c)
Native AMPA-type glutamate receptors from brain were shown to appear with heteromultimeric architecture: a defined core with a variable periphery resulting in an apparent molecular mass between 0.6 and 1 MDa.These protein complexes are responsible for a variety of processes in the mammalian brain including fast excitatory neurotransmission, postsynaptic plasticity, or synapse development. In the study, several AMPA receptors were detected, e.g. dependent on the purification conditions. We only included the six protein complexes of this set, which were purified under stringent conditions (solubilization with CL-91) and where more than 50% of the subunits were target knockout-controlled. Since Shisa9 from rat was not available in the UniProt database at the time of annotation, the orthologous protein from homo sapiens was used.
Functions: AMPA glutamate receptor activity; membrane; regulation of synaptic plasticity; synapse organization; synaptic signaling
